sarcosine:electron-transfer flavoprotein oxidoreductase (demethylating)
KEGG reaction R00611

Equation:
Sarcosine + Tetrahydrofolate + Electron-transferring flavoprotein <=> Glycine + 5,10-Methylenetetrahydrofolate + Reduced electron-transferring flavoprotein

Compounds:
Glycine (C00037, C2H5NO2)
Tetrahydrofolate (C00101, C19H23N7O6)
5,10-Methylenetetrahydrofolate (C00143, C20H23N7O6)
Sarcosine (C00213, C3H7NO2)
Electron-transferring flavoprotein (C04253)
Reduced electron-transferring flavoprotein (C04570)

Substrate-product pairs:
Glycine / Sarcosine (RC00060)

Pathways:
Glycine, serine and threonine metabolism (map00260)
One carbon pool by folate (map00670)
Metabolic pathways (map01100)

Modules:
Betaine metabolism, animals, betaine => glycine (M00974)

Enzymes:
1.5.99.2 Transferred to (EC 1.5.8.3)

Orthologs:
sarcosine dehydrogenase (SARDH, K00314): human SARDH

Cross-references:
RHEA: 19796
